MNXR172806: L-cysteine:1D-myo-inositol 2-amino-2-deoxy-alpha-D-glucopyranoside ligase

Reaction: GlcN-Ins + Enzyme-cysadenylate-PPi complex = Enzyme-cysadenylate-GlcN-Ins complex + diphosphate
Not balanced or not checked.
Compounds:
- GlcN-Ins (MNXM1099780; sabiorkM:30283)
- Enzyme-cysadenylate-PPi complex (MNXM1100167; sabiorkM:31031)
- Enzyme-cysadenylate-GlcN-Ins complex (MNXM1100169; sabiorkM:31033)
- diphosphate (MNXM11; chebi:33019), HO7P2, charge -3, SMILES [H]OP(=O)([O-])OP(=O)([O-])[O-]
EC numbers: 6.3.1.13 (L-cysteine:1D-myo-inositol 2-amino-2-deoxy-alpha-D-glucopyranoside ligase)

The same reaction in each source database:
- SABIO-RK 15020: GlcN-Ins + Enzyme-cysadenylate-PPi complex = Diphosphate + Enzyme-cysadenylate-GlcN-Ins complex
